Ofloxacin Drug Metabolism Action Pathway (SMP0143584, PW145252)

Organism: Homo sapiens
Category: Metabolite Pathway / Drug Action

Compounds and other labels in the diagram:
Ofloxacin